# TUBA3C
Organism: Homo sapiens
Identifier: P0DPH7
Protein name: Tubulin alpha-3C chain

Regulation collected from pathway and interaction resources:
1. MAP3K7 (Mitogen-activated protein kinase kinase kinase 7) acts on TUBA3C [ACSN, PhosphoPoint, SPIKE; PMID 11274345, 11796223, 14741051, 15036616, 17593948, 18235236, 18855897, 19136967, 19608982, 2550447, 14743216, 17145710]
2. TAB1 (TGF-beta-activated kinase 1 and MAP3K7-binding protein 1) acts on TUBA3C [ACSN, SPIKE; PMID 11274345, 11796223, 14741051, 15036616, 17593948, 18235236, 18855897, 19136967, 19608982, 2550447, 14743216, 17145710]
3. TAB2 (TGF-beta-activated kinase 1 and MAP3K7-binding protein 2) acts on TUBA3C [ACSN, SPIKE; PMID 11274345, 11796223, 14741051, 15036616, 17593948, 18235236, 18855897, 19136967, 19608982, 2550447, 14743216, 17145710]
4. FYN (Tyrosine-protein kinase Fyn) acts on TUBA3C [HPRD, PhosphoPoint, SPIKE; PMID 11826099, 8566014, 16713569]
5. CHUK (Inhibitor of nuclear factor kappa-B kinase subunit alpha) acts on TUBA3C [PhosphoPoint, SPIKE; PMID 14743216, 17145710]
6. IKBKB (Inhibitor of nuclear factor kappa-B kinase subunit beta) acts on TUBA3C [PhosphoPoint, SPIKE; PMID 14743216, 17145710]
7. IKBKE (Inhibitor of nuclear factor kappa-B kinase subunit epsilon) acts on TUBA3C [PhosphoPoint, SPIKE; PMID 14743216, 17145710]
8. MAP3K1 (Mitogen-activated protein kinase kinase kinase 1) acts on TUBA3C [PhosphoPoint, SPIKE; PMID 14743216, 17145710]
9. MAP3K14 (Mitogen-activated protein kinase kinase kinase 14) acts on TUBA3C [PhosphoPoint, SPIKE; PMID 14743216, 17145710]
10. MAP3K3 (Mitogen-activated protein kinase kinase kinase 3) acts on TUBA3C [PhosphoPoint, SPIKE; PMID 14743216, 17145710]
11. RIPK1 (Receptor-interacting serine/threonine-protein kinase 1) acts on TUBA3C [PhosphoPoint, SPIKE; PMID 14743216, 17145710]
12. RIPK2 (Receptor-interacting serine/threonine-protein kinase 2) acts on TUBA3C [PhosphoPoint, SPIKE; PMID 14743216, 17145710]
13. RIPK3 (Receptor-interacting serine/threonine-protein kinase 3) acts on TUBA3C [PhosphoPoint, SPIKE; PMID 14743216, 17145710]
14. TBK1 (Serine/threonine-protein kinase TBK1) acts on TUBA3C [PhosphoPoint, SPIKE; PMID 14743216, 17145710]
15. ATAT1 (Alpha-tubulin N-acetyltransferase 1) activates TUBA3C [SIGNOR; PMID 29703898]
16. ELP1+ELP2+ELP3+ELP4+ELP5+ELP6 complex activates TUBA3C [SIGNOR; PMID 19185337]
17. MAP3K8 (Mitogen-activated protein kinase kinase kinase 8) acts on TUBA3C [PhosphoPoint, SPIKE; PMID 17145710]
18. Signalling regulators without a cited paper, each activates TUBA3C: ESR1 [Wang]
19. E2F4 (Transcription factor E2F4) regulates transcription of TUBA3C [HTRIdb; PMID 17531812]
20. Small molecules without a cited paper, each acts on TUBA3C: 10629256, 11354606, 13342, 138911098, 148124, 249332, 36314, 5311, 5311497, 5978, 6445540, 9854073 [CancerDrugsDB]
21. Acetylation at Lys40 by ATAT1 [SIGNOR; PMID 29703898]
22. Binding partners, no direction known: NMI [HPRD, InnateDB, SPIKE; PMID 16189514]; SIAH1 [HPRD, SPIKE; PMID 11146551, 16713569]; TUBG1 [HPRD, SPIKE; PMID 11082048, 16189514]; YWHAQ [DOMINO, HPRD, SPIKE; PMID 15324660]

Intercellular roles and location: intracellular